2,6-di-tert-butyl-4-hydroxy-4-methyl-2,5-cyclohexadien-1-one
Mus musculus, Comparative Toxicogenomics Database, MeSH C038639

Interactions in context:
- 2,6-di-tert-butyl-4-hydroxy-4-methyl-2,5-cyclohexadien-1-one binds to and results in decreased activity of AHR protein (PMID 27633901)
